Pathway figure: Scheme illustrating multiple decarboxylating pathways of C4photosynthesis
Paper: Exploiting differences in the energy budget among C4 subtypes to improve crop productivity. Xinyou Yin, et al. New Phytol. 2021 Mar;229(5):2400-2409. PMC7894359, F1

Caption: A scheme illustrating multiple decarboxylating pathways of C4photosynthesis. A fraction of OAA produced by phosphoenolpyruvate (PEP) carboxylation in the mesophyll (M) cells, a, is reduced to malate, which will move to the bundle‐sheath (BS) mitochondria where malate is decarboxylated, generating NADH that will drive the mitochondrial electron transport chain (mETC) and produce ATP. The remaining fraction of OAA in the M cells, (1 − a), follows various possible pathways: a fraction of this part of OAA (a′) follows the NAD‐malic enzyme (ME) or NADP‐ME decarboxylating pathway or the PEP‐carboxykinase (CK) pathway where the PEP generated will be converted to pyruvate in the BS cells by pyruvate kinase (PK) – the pathway denoted as PEP‐CK(PK); another fraction (a″) follows the PEP‐CK pathway, where the PEP generated will be converted to pyruvate in the BS cells by PEP phosphatase (PP) – the pathway denoted as PEP‐CK(PP); and the remaining fraction, 1 − a′ − a″, follows the classical PEP‐CK pathway where the ATP required for PEP‐CK may come from the ATP generated from the aforementioned NADH‐associated mETC. As discussed in the main text, the NH2‐flux balance associated with the PEP‐CK type would require that a = (1 − a)(1 − a′ − a″). The gross ATP requirements for each decarboxylating form can be formulated according to these fractions, as indicated in the figure, where NAD‐ME, NADP‐ME, and PEP‐CK(PK) all require two ATP per decarboxylation (for PEP regeneration by pyruvate, phosphate dikinase), and therefore are lumped in the same category (but elsewhere in the text, and in Table and Fig. , the fraction of this category for NADP‐ME is denoted as b). Summing individual gross ATP requirements up, deducting the ATP production by the NADH oxidation (which is na, where n is the number of ATP produced per NADH oxidation), would give the net ATP requirement for the whole C4cycle. Combining this with the NH2‐balance equation a = (1 − a)(1 − a′ − a″) and rearranging terms would give an equation describing net ATP requirement for the whole C4cycle as 2 + a″ − (n + 1 + a″)a in this mixed type.
